SynGO synapse annotation of Atp8a1
Organism: Mus musculus
Type: Gene Ontology causal activity model
Rationale: Figure 3G: Immunoelectron TEM confirms the localisation of the ATP81A immunoreaction on the synaptic membrane (indicated by black arrows). The paper fails to comment on the specificity of ATP81A antibody used. The term synapse was used because the evidence isn't strong enough to annotate it to any other specific SynGO term.. Experimental description: Heterozygous mutant C57BL/6 Atp8a1 (+/-) mice purchased from Taconic Farm and Jackson Laboratories were used.
Gene products: Atp8a1

Annotated activities:
1. activity of Atp8a1 [PMID 27287255]
   occurs in: synapse [PMID 27287255]